Curated chemical-gene interactions, Comparative Toxicogenomics Database
Organism: Homo sapiens

Interactions in context:
- ADPRH protein results in increased hydrolysis of the compound (PMID 21498885)

Compound: ADP-ribosylarginine (MeSH C043357)
